MNXR170987: reaction in the MetaNetX namespace

Reaction: 2-deoxy-D-ribose 5-phosphate + guanine = dGMP + H2O
Mass and charge balanced.
Compounds:
- 2-deoxy-D-ribose 5-phosphate (MNXM732594; chebi:62877), C5H9O7P, charge -2, SMILES O=P([O-])([O-])OC[C@H]1OC(O)C[C@@H]1O
- guanine (MNXM733114; chebi:16235), C5H5N5O, charge 0, SMILES NC1=NC2=C(N=CN2)C(=O)N1
- dGMP (MNXM736654; chebi:57673), C10H12N5O7P, charge -2, SMILES NC1=NC2=C(N=CN2[C@H]2C[C@H](O)[C@@H](COP(=O)([O-])[O-])O2)C(=O)N1
- H2O (WATER; mnx:WATER), H2O, charge 0, SMILES [H]O[H]

The same reaction in each source database:
- Rhea 57816: dGMP + H2O = 2-deoxy-D-ribose 5-phosphate + guanine
